Organism: Saccharomyces cerevisiae S288C
Source: Gene Ontology annotations (SGD)

Targets (2):
- SYP1 (S000000626), Syp1p: target of diacylglycerol-dependent serine/threonine kinase activity, direct assay, PMID 26179915
- SSA1 (S000000004), Hsp70 family ATPase SSA1: target of diacylglycerol-dependent serine/threonine kinase activity, direct assay, PMID 41390490; target of diacylglycerol-dependent serine/threonine kinase activity, mutant phenotype, PMID 41390490

Protein: PKC1
Regulator gene: S000000201, protein kinase C
